Type: protein
Organism: Homo sapiens

Targets:
[this protein] stabilizes BECN1 by deubiquitination; target in Vps34 Complex I. PMID 21962518
[this protein] stabilizes TP53 by deubiquitination. PMID 21962518

Regulator: USP10
Identifier: Q14694
Protein name: Ubiquitin carboxyl-terminal hydrolase 10